# colanic acid/amylovoran biosynthesis protein WcaK/AmsJ
KEGG ortholog K16710
Symbol: wcaK, amsJ

[Pathways]
- Exopolysaccharide biosynthesis (map00543)

[Genes in model organisms]
- Escherichia coli K-12 MG1655: wcaK

[Cross-references]
- COG: COG2327

[References]
- Stevenson G et al. Organization of the Escherichia coli K-12 gene cluster responsible for production of the extracellular polysaccharide colanic acid. J Bacteriol 178:4885-93 (1996) PMID:8759852
- Bugert P and Geider K. Molecular analysis of the ams operon required for exopolysaccharide synthesis of Erwinia amylovora. Mol Microbiol 15:917-33 (1995) PMID:7596293
